A KEGG module

## Reaction steps
Step 1: L-Lysine => N6-Hydroxy-L-lysine. L-Lysine + Oxygen + NADPH + H+ <=> N6-Hydroxy-L-lysine + NADP+ + H2O (R00448, EC 1.14.13.59); catalysed by lysine N6-hydroxylase (iucD, K03897).
Step 2: N6-Hydroxy-L-lysine => N6-Acetyl-N6-hydroxy-L-lysine. Acetyl-CoA + N6-Hydroxy-L-lysine <=> CoA + N6-Acetyl-N6-hydroxy-L-lysine (R03168, EC 2.3.1.102); catalysed by acetyl CoA:N6-hydroxylysine acetyl transferase (iucB, K03896).
Step 3: N6-Acetyl-N6-hydroxy-L-lysine + Citrate => N2-Citryl-N6-acetyl-N6-hydroxy-L-lysine. Citrate + N6-Acetyl-N6-hydroxy-L-lysine + ATP <=> N2-Citryl-N6-acetyl-N6-hydroxy-L-lysine + AMP + Diphosphate (R10090, EC 6.3.2.38); catalysed by N2-citryl-N6-acetyl-N6-hydroxylysine synthase (iucA, K03894).
Step 4: N2-Citryl-N6-acetyl-N6-hydroxy-L-lysine => Aerobactin. N2-Citryl-N6-acetyl-N6-hydroxy-L-lysine + N6-Acetyl-N6-hydroxy-L-lysine + ATP <=> Aerobactin + AMP + Diphosphate (R10091, EC 6.3.2.39); catalysed by aerobactin synthase (iucC, K03895).

## Required orthologs, block by block
Step 1: lysine N6-hydroxylase (iucD, K03897)
Step 2: acetyl CoA:N6-hydroxylysine acetyl transferase (iucB, K03896)
Step 3: N2-citryl-N6-acetyl-N6-hydroxylysine synthase (iucA, K03894)
Step 4: aerobactin synthase (iucC, K03895)

## Logical definition
K03897 K03896 K03894 K03895

The module described above: Aerobactin biosynthesis, lysine => aerobactin
KEGG module M00918
Type: Pathway module

## Pathways
  Biosynthesis of various siderophores (map00975)
  Metabolic pathways (map01100)
  Biosynthesis of secondary metabolites (map01110)
